5-deoxystrigol biosynthesis

Source: MetaCyc pathway diagram

Identifier: PWY-7101

Processes:
1. β-carotene <=> 9-cis-β-carotene
   catalysed by: β-carotene isomerase [chloroplast stroma]
2. 9-cis-β-carotene + O2 => β-ionone + 9-cis-10'-apo-β-carotenal
   catalysed by: 9-cis-β-carotene 9',10'-cleavage dioxygenase
3. 2 O2 + 9-cis-10'-apo-β-carotenal => (2E,4E,6E)-7-hydroxy-4-methylhepta-2,4,6-trienal + carlactone
   catalysed by: 10'-apo-β-carotenal 13,14-cleaving dioxygenase
4. A + O2 + carlactone => H+ + A(H2) + carlactone carboxylate
5. A + carlactone carboxylate + H+ => (+)-5-deoxystrigol + A(H2)
